ATP:ammonia phosphotransferase
KEGG reaction R00141

Equation
ATP + Ammonia <=> ADP + Phosphoramidate

Compounds
- ATP (C00002, C10H16N5O13P3)
- ADP (C00008, C10H15N5O10P2)
- Ammonia (C00014, NH3)
- Phosphoramidate (C02306, H2PO3NH2)

Substrate-product pairs
- ATP / ADP (RC00002)

Enzymes
- ammonia kinase (EC 2.7.3.8)

Cross-references
- RHEA: 11027
